IL15: innate immunity interactions
Curated in InnateDB. Organism: Homo sapiens.

- APP physically associates with IL15 (physical association). protein array, PMID 21832049